KIDINS220 (Homo sapiens): relations recorded in Comparative Toxicogenomics Database
Gene-to-gene relations here were derived automatically, often by joining two papers through a shared chemical. They need not mean that one gene acts on the other.

KIDINS220 has its expression controlled by NOG [PMID 27188386].
KIDINS220 has its state changed by ABCB1 [PMID 25728017, 28903495]; ALAD [PMID 16341691, 19515364, 20510440, 28903495, 30025905, 30081045]; ALDH2 [PMID 28212632, 28903495]; AQP7 [PMID 11972053, 32406909]; AQP9 [PMID 11972053, 19341753, 32406909]; AS3MT [PMID 28537708, 32406909]; BACH1 [PMID 28903495, 36096218]; CTSL [PMID 23968587, 32406909]; GCLM [PMID 25728017, 28903495]; GSTO1 [PMID 16930657, 32406909]; GSTT1 [PMID 25728017, 28903495]; HECTD4 [PMID 28212632, 28903495]; MT2A [PMID 22005883, 28903495]; MYL2 [PMID 28212632, 28903495]; PNP [PMID 12928150, 19248796, 32406909]; SLC11A2 [PMID 25483413, 28903495]; SLC4A7 [PMID 17687451, 28903495]; SLCO1B1 [PMID 16479312, 32406909]; STIM1 [PMID 24953315, 28903495]; TRPC1 [PMID 24953315, 28903495]; VDR [PMID 19515364, 20692022, 23433214, 28903495].
KIDINS220 is affected by (+)-catechin [PMID 24763279]; Enterolactone [PMID 19167446]; FR900359 [PMID 37730182]; Resveratrol [PMID 23557933]; acrolein [PMID 32699268]; all-trans-retinoic acid [PMID 23724009, 33167477]; alpha-pinene [PMID 32699268]; arsenite(3-) [PMID 32406909]; benzo[a]pyrene [PMID 27901495]; benzo[a]pyrene diol epoxide I [PMID 20018196]; bisphenol A [PMID 29275510, 31601247]; caffeine [PMID 35688186]; cobalt dichloride [PMID 19376846]; coumarin [PMID 35688186]; coumestrol [PMID 19167446]; dorsomorphin [PMID 27188386]; ethyl methanesulfonate [PMID 23649840]; ivermectin [PMID 32959892]; lead diacetate [PMID 22839698]; lead(0) [PMID 28903495]; methyl methanesulfonate [PMID 23649840]; ozone [PMID 32699268]; perfluorooctane-1-sulfonic acid [PMID 27153767]; phenylmercury acetate [PMID 26272509, 27188386]; potassium chromate [PMID 22714537].
KIDINS220 is affected by ribonucleotide; testosterone [PMID 33359661]; trichostatin A [PMID 24935251, 28542535]; urethane [PMID 28818685]; valproic acid [PMID 22083351, 25979313]; volatile organic compound [PMID 32699268]; zinc protoporphyrin [PMID 22839698].
KIDINS220 is in a complex with G3BP1.